Category: class o2 tetrapod specific odorant odorant odorant family 11
Organism: Homo sapiens
Source: GPCRdb, functional category of intercellular communication
Parent category: receptor

Members (9):
OR11A1, OR11G2, OR11H1, OR11H12, OR11H2, OR11H4, OR11H6, OR11H7, OR11L1